Curated chemical-gene interactions, Comparative Toxicogenomics Database
Organism: Rattus norvegicus

The compound results in increased expression of mRNA:
- Abcb1b, Adam8, Aldh1a1, Aldh1a7, Arhgap11a, Atad2, Casp12, Ccna2, Ccne2, Ccng1, Cdkn1a, Cenpq, Cenpw, Ckap2, Cyria, Ddias, Diaph3, Dlgap5, Dtl, Eda2r, Esco2, Fancd2, Fas, Gria3, Herc6, Hmmr, Ifit2, Il17rd, Jam3, Kif11, Kif18a, Knl1, Kntc1, Lbp, Mad2l1, Mastl, Mcm3, Mcm5, Mgmt, Mki67, Mybl1, Mybl2, Ncaph, Ndc80, Nrcam, Nrg1, Nusap1, Pclaf, Plk4, Prc1, Rrm1, Sgcb, Smc2, Smc4, Stil, Stmn1, Tcf19, Top2a, Tpx2, Ttk, Tyms, Zfp367, Zwilch (PMID 32419051)
- C3ar1, Clec4a1, Emilin2, Fcgr3a, Mal, Pld4, Stc1, Steap4, Tlr8, Tnfrsf1b (PMID 34185104)
- Abcc3 (PMID 24641316)

The compound results in decreased expression of mRNA:
- Actg2, Ankrd1, Ckmt2, Gpc1, Mybpc3, Myoz2, Pln, Smpx, Srl, Tnnc1 (PMID 34185104)
- Baat, Cyp7a1, Nr0b2, Nr1h4, Slc10a1, SLCO1A2, Slco1b2 (PMID 24641316)
- Clec4f, Csf1r, Ethe1, Gzma, Inmt, Nr3c1, Stac3 (PMID 32419051)

The compound results in increased activity of protein:
- Gpt (PMID 24641316)

Compound: senecionine (MeSH C009237)
